S-adenosyl-L-methionine:(indol-3-yl)pyruvate C3-methyltransferase
KEGG reaction R01972

## Equation
S-Adenosyl-L-methionine + Indolepyruvate <=> S-Adenosyl-L-homocysteine + (R)-3-(Indol-3-yl)-2-oxobutyrate

## Compounds
S-Adenosyl-L-methionine (C00019, C15H22N6O5S)
S-Adenosyl-L-homocysteine (C00021, C14H20N6O5S)
Indolepyruvate (C00331, C11H9NO3)
(R)-3-(Indol-3-yl)-2-oxobutyrate (C21289, C12H11NO3)

## Substrate-product pairs
S-Adenosyl-L-methionine / S-Adenosyl-L-homocysteine (RC00003)
Indolepyruvate / (R)-3-(Indol-3-yl)-2-oxobutyrate (RC00631)

## Enzymes
indolepyruvate C-methyltransferase (EC 2.1.1.47)

## Cross-references
RHEA: 12115
